Pathway mechanism of bone regeneration with the combination of nanochitosan BSF pupae and DDM
Path Analysis Results on Bone Markers That Influence Accelerated Bone Remodeling: An Experimental Study. Renie Kumala Dewi, et al. Clin Exp Dent Res. 2026 Apr;12(2). PMC13102089, F9

Pathway mechanism of bone regeneration with the combination of nanochitosan BSF pupae and DDM. Nanochitosan, upon contact with inflamed cells or tissues, secretes N‐acetylglucosamine (NAG) and binds to macrophages, leading to increased fibroblast proliferation and accelerated angiogenesis. DDM stimulates osteoblasts through the action of growth factors, promoting the expression of OPG and thereby preventing the binding of RANKL to RANK, which enhances osteoblast activity. In a parallel pathway, the pancreas secretes insulin, which stimulates osteoblast formation by inducing OCN expression
